# Rb-tal-1-E2A-Lmo2-Ldb1 complex

Organism: Homo sapiens
Source: CORUM
Purification: coimmunoprecipitation
Reference: PMID 10866689

Data indicate that this pentameric complex assembled in maturing erythroblasts plays an important regulatory role in c-kit downmodulation; hypothetically, the complex may regulate the expression of other critical erythroid genes.

Subunits (5):
- LDB1 (LIM domain binding 1): LIM domain-binding protein 1
- LMO2 (LIM domain only 2): Rhombotin-2
- RB1 (RB transcriptional corepressor 1): Retinoblastoma-associated protein
- TAL1 (TAL bHLH transcription factor 1, erythroid differentiation factor): T-cell acute lymphocytic leukemia protein 1
- TCF3 (transcription factor 3): Transcription factor E2-alpha

Functions: nucleus; erythrocyte differentiation; negative regulation of DNA-templated transcription
